Organism: Homo sapiens
Source: iPTMnet

Substrates (phosphorylation sites) (2):
- PPP1R12A (protein phosphatase 1 regulatory subunit 12A): T696 (HPRD); T696 (neXtProt); PMID 10601309, 11931630, 12220642, 12600888, 18077418, 18212344, 18669648, 18767875, 11287000
- PLN (phospholamban): S16 (neXtProt); S16 (UniProt); PMID 15598648

Enzyme: DMPK (DM1 protein kinase)
